Organism: Arabidopsis thaliana
Source: PlantGSEA

Genes (6):
- AT1G73600 (S-adenosyl-L-methionine-dependent methyltransferases superfamily protein)
- AT1G74320 (Protein kinase superfamily protein)
- EMB1075 (Pyridoxal phosphate (PLP)-dependent transferases superfamily protein)
- emb1187 (Protein kinase superfamily protein)
- PMEAMT (S-adenosyl-L-methionine-dependent methyltransferases superfamily protein)
- XPL1 (S-adenosyl-L-methionine-dependent methyltransferases superfamily protein)

Gene list: CHOLINE_BIOSYNTHESIS_I
choline biosynthesis I
Collection: other
